Pathway figure: Updated Understanding of the Crosstalk Between Glucose/Insulin and Cholesterol Metabolism
Paper: Updated Understanding of the Crosstalk Between Glucose/Insulin and Cholesterol Metabolism. Xuan Xiao, et al. Front Cardiovasc Med. 2022;9:879355. PMC9098828, F1
Automatic matches of the figure's words to Homo sapiens gene names (unchecked): HMGCR, SCAP, PCSK9, LDLR

Caption: Effects of Glucose/insulin on cholesterol metabolism. Glucose provides Acetyl-CoA for cholesterol biosynthesis. Glucose/insulin also enhances cholesterol biosynthesis by stabilizing HMGCR and increasing HMGCR expression. Glucose or insulin activates mTORC1 by repressing AMPK or stimulating insulin-mediated PI3K/AKT signaling pathway, respectively. The USP20 phosphorylated by mTORC1 prevents HMGCR from being degraded by GP78. PI3K/Akt signaling pathway also stabilizes HMGCR via inhibiting the recruitment of E3 ligase TRC8. The upregulated mTORC1 can promote the translocation of SREBP2 from ER to the Golgi apparatus, where nSREBP2 is produced sequentially by the S1P and S2P. nSREBP2 translocates into the nucleus and binds to SRE sequences to stimulate HMGCR expression. Meanwhile, PI3K/Akt signaling pathway upregulates HMGCR via promoting SREBP–SCAP complex to migrate into the Golgi. Besides, glucose and its metabolites inhibit cholesterol uptake by activating ChREBP, which enters the nucleus to augment human PCSK9 expression, thereby increasing PCSK9-induced LDLR degradation. Moreover, elevated circulating glucose levels can enhance enterocyte NPC1L1 expression via some unknown mechanisms, thereby strengthening intestinal absorption of cholesterol.
